Automatic matches of the figure's words to Homo sapiens gene names (unchecked): ARC, RP2, RPN2, IFNG, POMP, CBL, AR, CRK, BTC, JUN, MYC, GRB2, MTOR, BAD

Caption: A. Proteasome, B. ErbB signaling pathway.
Paper: The shared and specific mechanism of four autoimmune diseases. Meiwei Luan, et al. Oncotarget. 2017 Dec 12;8(65):108355-108374. PMC5752449, F6
Pathway figure: Proteasome and ErbB signaling pathway
